Phenylalanine Tyrosine Tryptophan Metabolism in Mycobacterium tuberculosis H37Rv
Subsystem of OptFlux repository model iNJ661m, a genome-scale metabolic model of Mycobacterium tuberculosis H37Rv. It holds 19 reactions and 18 genes.

- D-Erythrose-4-phosphate + H2O + Phosphoenolpyruvate => 2-Dehydro-3-deoxy-D-arabino-heptonate-7-phosphate + Phosphate in the cytoplasm. 3 deoxy D arabino heptulosonate 7 phosphate synthetase (EC 2.5.1.54), encoded by aroG.
- 2-Dehydro-3-deoxy-D-arabino-heptonate-7-phosphate => 3-Dehydroquinate + Phosphate in the cytoplasm. 3 dehydroquinate synthase (EC 4.2.3.4), encoded by aroB.
- 3-Dehydroquinate <=> 3-Dehydroshikimate + H2O in the cytoplasm. 3 dehydroquinate dehydratase, encoded by aroD.
- 3-Dehydroshikimate + H + Nicotinamide-adenine-dinucleotide-phosphate-reduced <=> Nicotinamide-adenine-dinucleotide-phosphate + Shikimate in the cytoplasm. shikimate dehydrogenase (EC 1.1.1.25, 1.1.1.282), encoded by aroE.
- ATP + Shikimate => ADP + H + Shikimate-5-phosphate in the cytoplasm. shikimate kinase (EC 2.7.1.71), encoded by aroK.
- Phosphoenolpyruvate + Shikimate-5-phosphate <=> 5-O-1-Carboxyvinyl-3-phosphoshikimate + Phosphate in the cytoplasm. 3 phosphoshikimate 1 carboxyvinyltransferase (EC 2.5.1.19), encoded by aroA.
- 5-O-1-Carboxyvinyl-3-phosphoshikimate => chorismate + Phosphate in the cytoplasm. chorismate synthase (EC 4.2.3.5), encoded by aroF.
- chorismate + L-Glutamine => Anthranilate + L-Glutamate + H + Pyruvate in the cytoplasm. anthranilate synthase (EC 4.1.3.27), encoded by trpE or Rv2859c.
- Anthranilate + 5-Phospho-alpha-D-ribose-1-diphosphate => Diphosphate + N-5-Phospho-D-ribosyl-anthranilate in the cytoplasm. anthranilate phosphoribosyltransferase (EC 2.4.2.18), encoded by trpD.
- chorismate => Prephenate in the cytoplasm. chorismate mutase (EC 5.4.99.5), encoded by Rv1885c.
- Nicotinamide-adenine-dinucleotide + Prephenate => 3-4-Hydroxyphenyl-pyruvate + CO2 + Nicotinamide-adenine-dinucleotide-reduced in the cytoplasm. prephenate dehydrogenase (EC 1.3.1.12), encoded by tyrA.
- H + Prephenate => CO2 + H2O + Phenylpyruvate in the cytoplasm. prephenate dehydratase (EC 4.2.1.51, 4.2.1.91), encoded by pheA.
- 1-2-Carboxyphenylamino-1-deoxy-D-ribulose-5-phosphate + H => C-3-Indolyl-glycerol-3-phosphate + CO2 + H2O in the cytoplasm. indole 3 glycerol phosphate synthase (EC 4.1.1.48), encoded by trpC.
- C-3-Indolyl-glycerol-3-phosphate + L-Serine => Glyceraldehyde-3-phosphate + H2O + L-Tryptophan in the cytoplasm. tryptophan synthase indoleglycerol phosphate (EC 4.2.1.20), encoded by trpB and trpA.
- C-3-Indolyl-glycerol-3-phosphate => Glyceraldehyde-3-phosphate + Indole in the cytoplasm. tryptophan synthase indoleglycerol phosphate (EC 4.1.2.8, 4.2.1.20), encoded by trpB and trpA.
- Indole + L-Serine => H2O + L-Tryptophan in the cytoplasm. tryptophan synthase indole (EC 4.2.1.122, 4.2.1.20), encoded by trpB and trpA.
- H + L-Phenylalanine => CO2 + Phenethylamine in the cytoplasm. L Phenylalanine carboxy lyase (EC 4.1.1.28, 4.1.1.53), encoded by Rv2531c.
- H2O + O2 + Phenethylamine => Hydrogen-peroxide + Ammonium + Phenylacetaldehyde in the cytoplasm. Phenethylamine oxidase (EC 1.4.3.21, 1.4.3.22, 1.4.3.4), no gene assigned.
- H2O + Nicotinamide-adenine-dinucleotide + Phenylacetaldehyde => 2 H + Nicotinamide-adenine-dinucleotide-reduced + Phenylacetic-acid in the cytoplasm. aldehyde dehydrogenase phenylacetaldehyde NAD, encoded by aldC.

Genes: aldC, trpD, trpE, Rv2859c, Rv1885c, aroF, aroG, aroD, aroB, trpC, Rv2531c, tyrA, pheA, aroA, aroE, aroK, trpB, trpA